Target of rapamycin complex 2 subunit TSC11 (TSC11, YER093C, UniProt P40061)

Organism: Saccharomyces cerevisiae S288C
Location: Cell membrane; Peripheral membrane protein; Cytoplasmic side. Vacuole membrane; Peripheral membrane protein; Cytoplasmic side
General function: Involved in guanyl-nucleotide exchange factor activity
Specific function: Essential component of TORC2, which regulates cell cycle-dependent polarization of the actin-cytoskeleton and cell wall integrity. TORC2 controls polarity of the actin cytoskeleton, which is required for orienting the secretory pathway toward discrete growth sites, via the RHO1/PKC1/MAPK cell integrity pathway. TSC11 may exert its functions through two distinct mechanisms, one mediated by AVO1 and the other mediated by AVO2 and SLM1